Pathway figure: Model for the CK-dependent photomorphogenic response in etiolated Arabidopsis seedlings
Paper: Ethylene-independent promotion of photomorphogenesis in the dark by cytokinin requires COP1 and the CDD complex. Anne Cortleven, et al. J Exp Bot. 2019 Jan 1;70(1):165-178. PMC6305196, F9
Automatic matches of the figure's words to Homo sapiens gene names (unchecked): 108348016, COP1, DET1

Caption: Model for the CK-dependent photomorphogenic response in etiolated Arabidopsis seedlings. Dark-grown seedlings undergo skotomorphogenesis, which is characterized by elongation of the hypocotyl, closed cotyledons, and the formation of an apical hook. In the presence of CK, a photomorphogenic response results in the inhibition of hypocotyl elongation. This response can be either ethylene dependent (; ; ) or ethylene independent (as reported in this study). In the ethylene-independent signaling pathway, the CK signal is mediated through AHK3, in cooperation with either AHK2 or CRE1/AHK4, via the B-type ARRs ARR1 and ARR12 to inhibit hypocotyl elongation via the modulation of COP1/DET1/CIN4. ACC, 1-aminocyclopropane-1-carboxylic acid; SAM, S-adenosyl-l-methionine.
